Pathway figure: Signaling pathway of BMP4 as well as activators and inhibitors of BMP4 cellular signaling
Paper: Recent Advances in the Delivery of Bone Morphogenetic Proteins for Targeting Glioma: An Updated Review. Huan Bao, et al. Int J Nanomedicine. 2025;20(NA). PMC12136072, F2
Candidate Homo sapiens genes, from OCR of the figure and alias matching: BMP1, SMAD6, SMAD7, SMURF1, SMURF2, SMAD4, BAMBI

Caption: Signaling pathway of BMP4 as well as activators and inhibitors of BMP4 cellular signaling. BMP4 may interact with preformed complexes (PFCs), in which, BMPR Type I and Type II receptors are bound at the cell surface and with Type I receptors that form BMP4 induced signaling complexes (BISC) in association with Type II receptors. RGMs, DRAGON, and BAMBI can increase BMP4 dimer binding of Type I receptors in both PFCs and BISCs. Signal recognition leads to the phosphorylation of receptor associated SMADs (Smad1/5/8). Signaling activated SMADs merge with co-SMAD4 to affect the nucleus and in mutants with p300 or stat, they act as transcription initiationers which broaden neural and astroglial genes. BMP-1 as well as sulfated polysaccharides act as extracellular activator while Noggin, Chordin and Gremlin interact with BMP4, thus inhibiting the activity of this signal pathway. Pathway activity can be blocked using intracellular inhibitors SMAD6/7, Smurf1/2 and dorsomorphin. BMP4 may also use SMAD-independently signalling pathways for instance MAPK/p38, JNK, Erk etc Pseudo-receptors like BAMBI can bind to BMP4 dimers, however these pseudo-receptor complexes do not transduce signals due to absence of kinase domains on them. Adapted from Xi G, Best B, Mania-Farnell B, James CD, Tomita T. Therapeutic potential for bone morphogenetic protein 4 in human malignant glioma. Neoplasia. 2017;19(4):261–270. Creative Commons license (https://creativecommons.org/licenses/by-nc-nd/4.0/).37
